EC 2.1.1.B93: N,N-8-amino-8-demethyl-D-riboflavin dimethyltransferase (BRENDA)
Reaction: 8-amino-8-demethyl-D-riboflavin + 2 S-adenosyl-L-methionine = roseoflavin + 2 S-adenosyl-L-homocysteine
Class: Transferases > Transferring one-carbon groups > Methyltransferases
Synonyms: N,N-8-amino-8-demethyl-D-riboflavin dimethyltransferase, RosA